EC 3.5.2.3: dihydroorotase (BRENDA) (part 1 of 3)
Reaction: (S)-dihydroorotate + H2O = N-carbamoyl-L-aspartate
Class: Hydrolases > Acting on carbon-nitrogen bonds, other than peptide bonds > In cyclic amides
Synonyms: More, CAD, carbamoylaspartic dehydrase, dihydroorotate dehydrolase, DHOase, BcDHOase, pyrC, hDHOase, DHO, type I DHOase, dihydroorotase, huDHOase, human DHOase domain, LdDHOase, amidohydrolase family protein, Class I DHOase, YpDHO, type II DHO, VcDHO, dihydroorotase domain
KEGG pathways: Pyrimidine metabolism
MetaCyc pathways: UMP biosynthesis I; UMP biosynthesis II; UMP biosynthesis III

Coleman, P.F.; Suttle, D.P.; Stark, G.R. Purification of a multifunctional protein bearing carbamyl-phosphate synthase, aspartate transcarbamylase, and dihydroorotase enzyme activities from mutant hamster cells (1978), Methods Enzymol., 51, 121-134.
Organisms: Cricetinae
Natural substrates and products: N-carbamoyl-L-aspartate <=> L-dihydroorotate + H2O
Substrates and products: L-carbamoylaspartate <=> L-dihydroorotate + H2O
Specific activity: 2.66 µmol/min/mg
Source tissue: kidney

Mori, M.; Tatibana, M. A multienzyme complex of carbamoyl-phosphate synthase (glutamine):aspartate carbamoyltransferase:dihydroorotase (rat ascites hepatoma cells and rat liver) (1978), Methods Enzymol., 51, 111-121.
Organisms: Rattus norvegicus
Natural substrates and products: N-carbamoyl-L-aspartate <=> L-dihydroorotate + H2O
Substrates and products: L-carbamoylaspartate <=> L-dihydroorotate + H2O
Source tissue: hepatoma ascites cell line; liver
Subunits: multimer; tetramer (4 * 210000, SDS-PAGE)
Molecular weight: 210000 Da (4 * 210000, SDS-PAGE); 870000 Da (ultracentrifugation)
Storage: -80°C

Christopherson, R.I.; Williams, N.K.; Schoettle, S.L.; Szabados, E.; Hambley, T.W.; Manthey, M.K. Inhibitors of dihydroorotase, amidophosphoribosyltransferase and IMP cyclohydrolase as potential drugs (1995), Biochem. Soc. Trans., 23, 888-893.
Organisms: Cricetinae
Inhibitors (-): 2-oxo-1,2,3,6-tetrahydropyrimidine-4,6-dicarboxylate; L-6-thiodihydroorotate

Mukherjee, T.; Ray, M.; Bhaduri, A. Aspartate transcarbamylase from Leishmania donovani (1988), J. Biol. Chem., 263, 708-713.
Organisms: Leishmania donovani

Carrey, E.A.; Hardie, D.G. Mapping of catalytic domains and phosphorylation sites in the multifunctional pyrimidine-biosynthetic protein CAD (1988), Eur. J. Biochem., 171, 583-588.
Organisms: Cricetinae
Subunits: multimer
Organism: cell line 165-28

Kelly, R.E.; Mally, M.I.; Evans, D.R. The dihydroorotase domain of the multifunctional protein CAD (1986), J. Biol. Chem., 261, 6073-6083.
Organisms: Betapolyomavirus macacae
Metals and ions: Zn2+
Inhibitors (-): 1,10-phenanthroline; 8-hydroxyquinoline; EDTA
Molecular weight: 43700 Da (gel filtration)
Storage: -20°C, activity is stable idefinitely
Cloning: overproduction in transformed hamster cell line 165-23

Washabough, M.W.; Collins, K.D. Dihydroorotase from Escherichia colii. Sulfhydryl group-metal ion interactions (1986), J. Biol. Chem., 261, 5920-5929.
Organisms: Escherichia coli
Metals and ions: Zn2+
Specific activity: 371 µmol/min/mg
Subunits: dimer (2 * 38300, SDS-PAGE)
Molecular weight: 38300 Da (2 * 38300, SDS-PAGE)
Storage: 4°C, under nitrogen, 100 mM Tris phosphate buffer, pH 7, metal free 10 mM N-carbamoyl-DL-aspartate, at least 2 months

Pettigrew, D.W.; Mehta, B.J.; Bidigare, R.R.; Choudhuri, R.R.; Scheffler, J.F.; Sander, E.G. Enzyme elements involved in the interconversion of L-carbamylaspartate and L-dihydroorotate by dihydroorotase from Clostridium oroticum (1985), Arch. Biochem. Biophys., 243, 447-553.
Organisms: Faecalicatena orotica
Natural substrates and products: N-carbamoyl-L-aspartate <=> L-dihydroorotate + H2O
Substrates and products: L-carbamoylaspartate <=> L-dihydroorotate + H2O
Metals and ions: Zn2+
Inhibitors (-): diethyldicarbonate; EDTA
KM: 0.015 mM for L-carbamoylaspartate; 0.028 mM for L-dihydroorotate

Bidigare, R.R.; Sander, E.G.; Pettigrew, D.W. Evidence for a pH-dependent isomerization of Clostridium oroticum dihydroorotase (1985), Biochim. Biophys. Acta, 831, 159-160.
Organisms: Faecalicatena orotica
Natural substrates and products: N-carbamoyl-L-aspartate <=> L-dihydroorotate + H2O
Substrates and products: L-carbamoylaspartate <=> L-dihydroorotate + H2O
Metals and ions: Zn2+
Inhibitors (-): EDTA; N-formylaspartate (competitive inhibitor)
KM: 0.015 mM for L-carbamoylaspartate; 0.028 mM for L-dihydroorotate
Subunits: dimer
pH optimum: 6 (cyclisation of L-carbamoylaspartate); 8 (hydrolysis of L-dihydroorotate)

Pettigrew, D.W.; Bidigare, R.R.; Mehta, B.J.; Williams, M.I.; Sander, E.G. Dihydro-orotase from Clostridium oroticum (1985), Biochem. J., 230, 101-108.
Organisms: Faecalicatena orotica
Metals and ions: Zn2+ (zinc metalloprotein, contains 4 g Zn/mol of dimer)
Inhibitors (-): EDTA
Specific activity: 155 µmol/min/mg
Molecular weight: 102000 Da (gel filtration)

Washabaugh, M.W.; Collins, K.D. Dihydroorotase from Escherichia coli. Purification and characterization (1984), J. Biol. Chem., 259, 3293-3298.
Organisms: Escherichia coli
Natural substrates and products: N-carbamoyl-L-aspartate <=> L-dihydroorotate + H2O
Substrates and products: dihydro-DL-orotate + H2O <=> N-carbamoyl-L-aspartate; L-carbamoylaspartate <=> L-dihydroorotate + H2O; N-carbamoyl-DL-aspartate <=> dihydroorotate + H2O
Metals and ions: Zn2+ (0.95 tightly bound zinc atoms per subunit)
KM: 0.076 mM for dihydro-DL-orotate; 1.07 mM for N-carbamoyl-DL-aspartate
kcat: 127 s-1 for dihydro-DL-orotate; 195 s-1 for N-carbamoyl-DL-aspartate
Specific activity: 278 µmol/min/mg
Subunits: dimer (2 * 38300, SDS-PAGE)
Molecular weight: 38300 Da (2 * 38300, SDS-PAGE); 80900 Da (ultracentrifugation)
pH optimum: 5.8 (cyclisation of L-carbamoylaspartate); 8 (hydrolysis of L-dihydroorotate)

Davidson, J.N.; Rumsby, P.C.; Tamaren, J. Organization of a multifunctional protein in pyrimidine biosynthesis (1981), J. Biol. Chem., 256, 5220-5225.
Organisms: Cricetinae
Subunits: multimer (multi-enzyme complex, carbamoyl phosphate synthetase, aspartate transcarbamylase and dihydroorotase, 129000 + 39000 + 44000, SDS-PAGE)
Molecular weight: 220000 Da (gel filtration)

Hammond, D.J.; Gutteridge W.E. Enzymes of pyrimidine biosynthesis in Trypanosoma cruzi (1980), FEBS Lett., 118, 259-262.
Organisms: Trypanosoma cruzi
Natural substrates and products: N-carbamoyl-L-aspartate <=> L-dihydroorotate + H2O
Substrates and products: L-carbamoylaspartate <=> L-dihydroorotate + H2O
pH optimum: 6.5

Scheffler, J.E.; MA, J.; Sander E.G. Dihydroorotase from Clostridium oroticum is an allosteric enzyme (1979), Biochem. Biophys. Res. Commun., 91, 563-568.
Organisms: Faecalicatena orotica
Natural substrates and products: N-carbamoyl-L-aspartate <=> L-dihydroorotate + H2O
Substrates and products: L-carbamoylaspartate <=> L-dihydroorotate + H2O
Storage: 4°C, pH 7.6, phosphate buffer 0.01 - 0.1 M, 3 days

Christopherson, R.I.; Jones, M.E. Interconvension of carbamyl-L-aspartate and L-dihydroorotate by dihydroorotase from mouse Ehrlich ascites carcinoma (1979), J. Biol. Chem., 254, 12506-12512.
Organisms: Mus musculus
Natural substrates and products: N-carbamoyl-L-aspartate <=> L-dihydroorotate + H2O
Substrates and products: L-carbamoylaspartate <=> L-dihydroorotate + H2O
KM: 0.04 mM for L-carbamoylaspartate; 0.12 mM for L-dihydroorotate
Source tissue: Ehrlich ascites carcinoma cell
Subunits: multimer
pH optimum: 4.4 (cyclisation of L-carbamoylaspartate); 8.4 (hydrolysis of L-dihydroorotate)
Purification: partial purification

Taylor, W.H.; Taylor, M.L.; Balch, W.E.; Gilchrist, P.S. Purification and properties of dihydroorotase, a zinc-containing metalloenzyme in Clostridium oroticum (1976), J. Bacteriol., 127, 863-873.
Organisms: Faecalicatena orotica
Natural substrates and products: N-carbamoyl-L-aspartate <=> L-dihydroorotate + H2O
Substrates and products: L-carbamoylaspartate <=> L-dihydroorotate + H2O
Metals and ions: Zn2+ (zinc metalloprotein, contains 4 g Zn/mol of dimer)
Inhibitors (-): phosphate (300 mM caused 84% inhibition)
KM: 0.07 mM for L-dihydroorotate; 0.13 mM for L-carbamoylaspartate
Specific activity: 0.032 µmol/min/mg
Subunits: dimer (2 * 55000, SDS-PAGE)
Molecular weight: 55000 Da (2 * 55000, SDS-PAGE); 110000 Da (gel filtration)
pH optimum: 6; 8

Kennedy, J. Dihydroorotase from rat liver: purification, properties and regulatory role in pyrimidine biosynthesis (1974), Arch. Biochem. Biophys., 160, 358-365.
Organisms: Rattus norvegicus
Natural substrates and products: N-carbamoyl-L-aspartate <=> L-dihydroorotate + H2O
Substrates and products: L-carbamoylaspartate <=> L-dihydroorotate + H2O
Inhibitors (-): Ag2+ (0.2 mM, 63% inhibition); Cd2+ (0.2 mM, 12% inhibition); Cu2+ (0.2 mM, 33% inhibition); Hg2+ (0.2 mM, 87% inhibition); Zn2+ (0.2 mM, 18% inhibition)
KM: 0.04 mM for L-dihydroorotate; 0.12 mM for L-carbamoylaspartate
Localisation: cytosol
Source tissue: liver
Storage: -20°C, 1 month, 40% loss in activity; 4°C, 2 months, partially purified preparation

Serre, V.; Guy, H.; Liu, X.; Penverne, B.; Herve, G.; Evans, D. Allosteric regulation and substrate channeling in multifunctional pyrimidine biosynthetic complexes: analysis of isolated domains and yeast-mammalian chimeric proteins (1998), J. Mol. Biol., 281, 363-377.
Organisms: Cricetinae, Saccharomyces cerevisiae
Cloning: expression of yeast-hamster chimeric proteins in Escherichia coli [Saccharomyces cerevisiae, Cricetinae]

Krungkrai, J.; Cerami, A.; Henderson, G.B. Pyrimidine biosynthesis in parasitic protozoa: purification of a monofunctional dihydroorotase from Plasmodium berghei and Crithidia fasciculata (1990), Biochemistry, 29, 6270-6275.
Organisms: Crithidia fasciculata, Plasmodium berghei
Natural substrates and products: N-carbamoyl-L-aspartate <=> L-dihydroorotate + H2O [Crithidia fasciculata, Plasmodium berghei]
Substrates and products: L-carbamoylaspartate <=> L-dihydroorotate + H2O [Crithidia fasciculata, Plasmodium berghei]
Activators (+): Dimethylsulfoxide (increases the catalytic efficiency on the ring cyclization reaction, but not on the ring hydrolysis) [Crithidia fasciculata, Plasmodium berghei]
Inhibitors (-): diethyldicarbonate [Crithidia fasciculata, Plasmodium berghei]
KM: 0.026 mM for L-dihydroorotate [Crithidia fasciculata, Plasmodium berghei]; 0.846 mM for L-carbamoylaspartate [Crithidia fasciculata, Plasmodium berghei]
kcat: 0.183 s-1 for L-dihydroorotate [Plasmodium berghei]; 0.653 s-1 for L-carbamoylaspartate [Crithidia fasciculata, Plasmodium berghei]; 4.31 s-1 for L-dihydroorotate [Crithidia fasciculata, Plasmodium berghei]
Subunits: monomer (1 * 38000, SDS-PAGE) [Crithidia fasciculata, Plasmodium berghei]; monomer (1 * 44000, SDS-PAGE) [Crithidia fasciculata]
Molecular weight: 38000 Da (1 * 38000, SDS-PAGE) [Crithidia fasciculata, Plasmodium berghei]; 40000 Da (gel filtration) [Plasmodium berghei]; 42000 Da (gel filtration) [Crithidia fasciculata]; 44000 Da (1 * 44000, SDS-PAGE) [Crithidia fasciculata]

Krungkrai, J.; Krungkrai, S.R.; Phakanont, K. Antimalarial activity of orotate analogs that inhibit dihydroorotase and dihydroorotate dehydrogenase (1992), Biochem. Pharmacol., 43, 1295-1301.
Organisms: Plasmodium berghei
Inhibitors (-): 5-aminoorotate; 5-bromoorotate; 5-Fluoroorotate; 5-iodoorotate; 5-Methylorotate; Orotate
KM: 0.008 mM for L-dihydroorotate

Williams, N.K.; Manthey, M.K.; Hambley, T.W.; O'Donoghue, S.I.; Keegan, M.; Chapman, B.E.; Christopherson, R.I. Catalysis by hamster dihydroorotase: zinc binding, site-directed mutagenesis, and interaction with inhibitors (1995), Biochemistry, 34, 11344-11352.
Organisms: Cricetinae
Inhibitors (-): 2-oxo-1,2,3,6-tetrahydropyrimidine-4,6-dicarboxylate; cis-2-oxohexahydropyrimidine-4,6-dicarboxylate; L-6-thiodihydroorotate; trans-2-oxohexahydropyrimidine-4,6-dicarboxylate
KM: 0.004 mM for L-dihydroorotate (wild type (pure) and E301A); 0.007 mM for L-dihydroorotate (wild type); 0.011 mM for L-dihydroorotate (H186A (pure)); 0.016 mM for L-dihydroorotate (K23R (pure)); 0.099 mM for L-dihydroorotate (D230E); 0.45 mM for L-dihydroorotate (K239G (pure))
Purification: from overexpressing Escherichia coli

Ogawa, J.; Shimizu, S. Purification and characterization of dihydroorotase from Pseudomonas putida (1995), Arch. Microbiol., 164, 353-357.
Organisms: Pseudomonas putida
Natural substrates and products: N-carbamoyl-L-aspartate <=> L-dihydroorotate + H2O
Substrates and products: L-carbamoylaspartate <=> L-dihydroorotate + H2O
Inhibitors (-): N-carbamoylamino acids (competitive inhibition); Orotate (noncompetitive inhibition); sulfhydryl reagents
KM: 0.081 mM for L-dihydroorotate; 2.2 mM for L-carbamoylaspartate
Specific activity: 18 µmol/min/mg (L-dihydroorotate as substrate); 68 µmol/min/mg (L-carbamoylaspartate as substrate)
Subunits: dimer (2 * 41000 SDS-PAGE)
Molecular weight: 41000 Da (2 * 41000 SDS-PAGE); 82000 Da (gel filtration)

Williams, N.K.; Peide, Y.; Seymour, K.K.; Ralston, G.B.; Christopherson, R.I. Expression of catallytically active hamster dihydroorotase domain in Escherichia coli: purification and characterization (1993), Protein Eng., 6, 333-340.
Organisms: Cricetinae
Subunits: dimer (2 * 37900, SDS-PAGE)
Molecular weight: 37900 Da (2 * 37900, SDS-PAGE); 76000 Da (ultracentrifugation)
Purification: from overexpressing Escherichia coli

Aleksenko.A.; Liu, W.; Gojkovic, Z.; Nielsen, J.; Piskur, J. Structural and transcriptional analysis of the pyrABCN, pyrD and pyrF genes in Aspergillus nidulans and the evolutionary origin of fungal dihydroorotases (1999), Mol. Microbiol., 33, 599-611.
Organisms: Aspergillus nidulans
Natural substrates and products: N-carbamoyl-L-aspartate <=> L-dihydroorotate + H2O
Substrates and products: L-carbamoylaspartate <=> L-dihydroorotate + H2O

Purcarea, C.; Martin, P.; Vickrey, J.F.; Guy, H.I.; Edwards, B.F.; Evans, D.R. Cloning, expression and preliminary X-ray analysis of the dihydroorotase from the hyperthermophilic eubacterium Aquifex aeolicus (2002), Acta Crystallogr. Sect. D, 58, 154-156.
Organisms: Aquifex aeolicus
Protein: type I enzyme
Subunits: monomer (crystallization data)
Cloning: expression in Escherichia coli, His-tag

Maher, M.J.; Huang, D.T.; Guss, J.M.; Collyer, C.A.; Christopherson, R.I. Crystallization of hamster dihydroorotase: involvement of a disulfide-linked tetrameric form (2003), Acta Crystallogr. Sect. D, 59, 381-384.
Organisms: Mesocricetus auratus
Protein: type I domain
Subunits: homodimer (temperature-dependent conversion to homotetramer, crystallization data); homotetramer (temperature-dependent conversion to homodimer, crystallization data)

Thoden, J.B.; Phillips, G.N., Jr.; Neal, T.M.; Raushel, F.M.; Holden, H.M. Molecular structure of dihydroorotase: a paradigm for catalysis through the use of a binuclear metal center (2001), Biochemistry, 40, 6989-6997.
Organisms: Escherichia coli
Reaction and mechanism: (S)-dihydroorotate + H2O = N-carbamoyl-L-aspartate (unique catalytic mechanism)
Metals and ions: Zn2+ (one binuclear centre per subunit)
Subunits: homodimer (crystallization data)

Schroeder, P.E.; Davidson, J.N.; Hasinoff, B.B. Dihydroorotase catalyzes the ring opening of the hydrolysis intermediates of the cardioprotective drug dexrazoxane (ICRF-187) (2002), Drug Metab. Dispos., 30, 1431-1435.
Organisms: Mesocricetus auratus
Substrates and products: (S)-dihydroorotate + H2O -> N-carbamoyl-L-aspartate; dexrazoxane + H2O -> ADR-925 (i.e. ICRF187 or (+)-1,2-bis(3,5-dioxopiperazin-1-yl)propane, cardioprotective agent; product: i.e. N,NĀ-[(1S)-1-methyl-1,2-ethanediyl]bis[N-(2-amino-2-oxoethyl)glycine], biologically active form)
Inhibitors (-): 5-aminoorotate (1 mM, 90% inhibition); Furosemide (1 mM, 80% inhibition); not inhibitory: 4-chlorobenzenesulfonamide
KM: 0.02 mM for (S)-dihydroorotate (pH 7.4, 15Ā°C)
Application: medicine (activation of the cardioprotective agent dexrazoxane by the enzyme in heart, mechanism)

Ahuja, A.; Purcarea, C.; Ebert, R.; Sadecki, S.; Guy, H.I.; Evans, D.R. Aquifex aeolicus dihydroorotase: association with aspartate transcarbamoylase switches on catalytic activity (2004), J. Biol. Chem., 279, 53136-53144.
Organisms: Aquifex aeolicus
Reaction and mechanism: (S)-dihydroorotate + H2O = N-carbamoyl-L-aspartate (complex formation of enzyme with aspartate transcarbamoylase drives reaction in the biosynthetic direction)
Substrates and products: dihydroorotate + H2O -> N-carbamoyl-L-aspartate
Metals and ions: Zn2+ (one mol per mol of protein)
KM: 3.03 mM for dihydroorotate
Subunits: monomer (1 * 49000, SDS-PAGE); recombinant protein lacks catalytic activity, activity is acquired by forming a complex with aspartate transcarbamoylase, complex may be a heterohexamer or dodecamer
Molecular weight: 49000 Da (1 * 49000, SDS-PAGE); 53000 Da (gel filtration); 386000 Da (gel filtration, enzyme-aspartate transcarbamoylase complex)
Thermal stability: 99 °C (enzyme complex with aspartate transcarbamoylase, both activities are stable)
Cloning: expression in Escherichia coli
Purification: His-tagged recombinant protein

Brichta, D.M.; Azad, K.N.; Ralli, P.; O'Donovan, G.A. Pseudomonas aeruginosa dihydroorotases: a tale of three pyrCs (2004), Arch. Microbiol., 182, 7-17.
Organisms: Pseudomonas aeruginosa
Protein: pyrC (P72170) (PAO1 strains)
Cloning: expression in Escherichia colipyrC mutant strain X7014a, genes pyrC(PA3527) and pyrC2(PA5541) can complement DHOase mutant, pyrC constitutively expressed, pyrC2 can only complement the DHOase mutant when expressed from the lacZalpha promotor
Names used: DHOase; pyrC

McPhail, D.; Shepherdson, M. The aspartate transcarbamoylase-dihydroorotase complex in Deinococcus radiophilus has an active dihydroorotase (2006), Arch. Microbiol., 185, 78-81.
Organisms: Deinococcus radiophilus, Deinococcus radiophilus NCIMB 10648
Substrates and products: (S)-dihydroorotate + H2O <=> N-carbamoyl-L-aspartate (aspartate transcarbamoylase-dihydroorotase complex) [Deinococcus radiophilus, Deinococcus radiophilus NCIMB 10648]; L-dihydroorotate + H2O -> N-carbamoyl-L-aspartate [Deinococcus radiophilus, Deinococcus radiophilus NCIMB 10648]
Subunits: dimer [Deinococcus radiophilus]; hexamer (6 * 49000, SDS-PAGE) [Deinococcus radiophilus]
Molecular weight: 49000 Da (dihydroorotase, electro-elution, SDS-PAGE and Coomassie staining) [Deinococcus radiophilus]; 498000 Da (gel filtration, DHOase in complex with aspartate transcarbamoylase) [Deinococcus radiophilus]; 500000 Da (aspartate transcarbamoylase-dihydroorotase complex, gel filtration) [Deinococcus radiophilus]
Storage: -20°C, Tris-HCl buffer, pH 8.0 [Deinococcus radiophilus]
Purification: dihydroorotase and aspartate transcarbamoylase copurify, partially purified by anion exchange chromatography, gel filtration, hydrophobic interaction chromatography [Deinococcus radiophilus]; HiTrap Q column chromatography, Hiload Superdex gel filtration, and phenyl-Superose HR column chromatography [Deinococcus radiophilus]
Names used: DHOase [Deinococcus radiophilus]; type I DHOase [Deinococcus radiophilus]

Porter, T.N.; Li, Y.; Raushel, F.M. Mechanism of the dihydroorotase reaction (2004), Biochemistry, 43, 16285-16292.
Organisms: Escherichia coli
Protein: pyrC (P05020)
Substrates and products: (S)-dihydroorotate + H2O <=> N-carbamoyl-L-aspartate; dihydroorotate + H2O <=> N-carbamoyl-L-aspartate; N-carbamoyl-L-aspartate <=> (S)-dihydroorotate + H2O; thio-dihydroorotate + H2O -> ?
Metals and ions: Cd2+; Co2+; Zn2+ (activity of Zn2+ > Co2+ > Cd2+)
KM: for carbamoyl aspartate (mutants D250A, D250H, D250N, R20Q, R20M, N44A, H254N inactive); 0.009 mM for thiodihydroorotate (Cd/Cd-dihydroorotase, pH 8.0); 0.03 mM for thiodihydroorotate (Zn/Zn-dihydroorotase, pH 8.0); 0.08 mM for dihydroorotate (Zn/Zn-dihydroorotase, pH 8.0); 0.23 mM for dihydroorotate (Cd/Cd-dihydroorotase, pH 8.0); 0.51 mM for carbamoyl aspartate (mutant D250S); 0.7 mM for dihydroorotate (Co/Co-dihydroorotase, pH 8.0); 0.9 mM for carbamoyl aspartate (mutant R20K); 1.7 mM for carbamoyl aspartate (wild type, Zn/Zn-dihydroorotase, pH 5.8); 1.9 mM for carbamoyl aspartate (mutant D250E); 4 mM for carbamoyl aspartate (Cd/Cd-dihydroorotase, pH 5.8); 15 mM for carbamoyl aspartate (Co/Co-dihydroorotase, pH 5.8)
Variants: D250A (less than 1% of the activity possessed by the wild type enzyme); D250E (reduced catalytic activity compared to wild type); D250H (less than 1% of the activity possessed by the wild type enzyme); D250N (less than 1% of the activity possessed by the wild type enzyme); D250S (reduced catalytic activity compared to wild type); H254N (less than 1% of the activity possessed by the wild type enzyme); N44A (less than 1% of the activity possessed by the wild type enzyme); R20K (reduced catalytic activity compared to wild type); R20M (catalytically inactive); R20Q (less than 1% of the activity possessed by the wild type enzyme)
pH range: 5.5-6.9 (synthesis reaction); 7.8-8.5 (hydrolysis reaction)
Storage: -80°C, Bis-Tris propane buffer, pH 7.0, 20% glycerol
Crystal structure: x-ray structure
Cloning: expression in Escherichia coli strain X7014a
Purification: chromatography, gel filtration, resource-Q anion exchange column
Names used: DHO; pyrC

Anderson, M.A.; Cleland, W.W.; Huang, D.T.; Chan, C.; Shojaei, M.; Christopherson, R.I. 13C and 15N isotope effects for conversion of L-dihydroorotate to N-carbamyl-L-aspartate using dihydroorotase from hamster and Bacillus caldolyticus (2006), Biochemistry, 45, 7132-7139.
Organisms: Mesocricetus auratus, [Bacillus] caldolyticus
Substrates and products: (S)-dihydroorotate + H2O <=> N-carbamoyl-L-aspartate [Mesocricetus auratus, [Bacillus] caldolyticus]; N-carbamoyl-L-aspartate <=> L-dihydroorotate + H2O [Mesocricetus auratus, [Bacillus] caldolyticus]
Temperature range: 25-45 °C [Mesocricetus auratus, [Bacillus] caldolyticus]; 25-45 °C (differences in kinetic isotope effects due to temperature change are nonexistent for hDHOase even though both systems are run at suboptimal temperatures) [Mesocricetus auratus]; 37-60 °C [Mesocricetus auratus, [Bacillus] caldolyticus]; 37-60 °C (kinetic isotope effects due to temperature change show a very moderate difference in the secondary kinetic isotope effect for BcDHOase even though both systems are run at suboptimal temperatures) [[Bacillus] caldolyticus]
Cloning: expressed in Escherichia coli strain SO1263 [Mesocricetus auratus, [Bacillus] caldolyticus]; overexpression in Escherichia coli strain BL21(DE3) [[Bacillus] caldolyticus]; overexpression in Escherichia coli strain SØ1263/pyrC- [Mesocricetus auratus]
Purification: more than 95% purified by PorosHQ column [[Bacillus] caldolyticus]
Names used: BcDHOase [[Bacillus] caldolyticus]; DHOase [Mesocricetus auratus, [Bacillus] caldolyticus]; hDHOase [Mesocricetus auratus]; pyrC [[Bacillus] caldolyticus]

Huang, D.T.; Kaplan, J.; Menz, R.I.; Katis, V.L.; Wake, R.G.; Zhao, F.; Wolfenden, R.; Christopherson, R.I. Thermodynamic analysis of catalysis by the dihydroorotases from hamster and Bacillus caldolyticus, as compared with the uncatalyzed reaction (2006), Biochemistry, 45, 8275-8283.
Organisms: Cricetinae, Mesocricetus auratus, [Bacillus] caldolyticus
Substrates and products: L-dihydroorotate + H2O <=> N-carbamoyl-L-aspartate [[Bacillus] caldolyticus, Cricetinae]; N-carbamoyl-L-aspartate <=> L-dihydroorotate + H2O [Mesocricetus auratus, [Bacillus] caldolyticus]
Metals and ions: Zn2+ (tagged enzyme contains ca. 1.0 zinc atom per subunit measured by atomic absorption spectroscopy) [[Bacillus] caldolyticus]
Inhibitors (-): 2-oxo-1,2,3,6-tetrahydropyrimidine-4,6-dicarboxylic acid (at 37°C or 60°c the enzyme binds 2-oxo-1,2,3,6-tetrahydropyrimidine-4,6-dicarboxylic acid only slightly more strongly than DHO; competitive inhibitor) [[Bacillus] caldolyticus]; 2-oxo-1,2,3,6-tetrahydropyrimidine-4,6-dicarboxylic acid (at 37°C or 60°C the enzyme binds 2-oxo-1,2,3,6-tetrahydropyrimidine-4,6-dicarboxylic acid more tightly than DHO) [Cricetinae]; 2-oxo-1,2,3,6-tetrahydropyrimidine-4,6-dicarboxylic acid (competitive inhibitor) [Mesocricetus auratus]
Ki: 0.0045 mM for 2-oxo-1,2,3,6-tetrahydropyrimidine-4,6-dicarboxylic acid (at 37°C) [Mesocricetus auratus]; 0.083 mM for 2-oxo-1,2,3,6-tetrahydropyrimidine-4,6-dicarboxylic acid (at 37°C) [[Bacillus] caldolyticus]; 0.102 mM for 2-oxo-1,2,3,6-tetrahydropyrimidine-4,6-dicarboxylic acid (at 60°C) [[Bacillus] caldolyticus]
Variants: D230G (catalytically inactive) [[Bacillus] caldolyticus]; D230N (catalytically inactive) [[Bacillus] caldolyticus]
Subunits: monomer [[Bacillus] caldolyticus]
Molecular weight: 48000 Da (gel filtration) [[Bacillus] caldolyticus]; 48000 Da (gel filtration, pure tagged enzyme) [[Bacillus] caldolyticus]; 48090 Da (mass spectroscopy, BcDHOase with the hexahistidine tag) [[Bacillus] caldolyticus]; 48090 Da (electrospray ionization mass spectroscopy, enzyme with hexahistidine tag) [[Bacillus] caldolyticus]
Temperature optimum: 37 °C [Mesocricetus auratus, Cricetinae]; 70 °C [[Bacillus] caldolyticus]; 70 °C (BcDOHAse starts to unfold at temperatures greater than 70°C) [[Bacillus] caldolyticus]
Thermal stability: 50 °C (stable for 10 min) [Cricetinae]; 50 °C (at 50°C the enzyme remains stable for 10 min) [Mesocricetus auratus]; 70 °C (BcDHOase starts to unfold at temperatures greater than 70°C with a melting temperature of 79.5°C) [[Bacillus] caldolyticus]
Storage: -20°C, Na HEPES, pH 7.3, 10% (v/v) glycerol [Cricetinae]; 4°C, Na HEPES, pH 7.5 [[Bacillus] caldolyticus]
Cloning: expressed in Escherichia coli BL21 cells [[Bacillus] caldolyticus]; expressed in Escherichia coli SO1263 cells [Mesocricetus auratus]; expression in Escherichia coli strain SØ1263/pyrC- [Cricetinae]; overexpression in Escherichia coli BL21(DES/pLysS) [[Bacillus] caldolyticus]
Purification: by chromatography on N-linked gutylamine-agarose and DEAE-Sephacel [Cricetinae]; by Ni-NTA chromatography and Poros Q anion-exchange column [[Bacillus] caldolyticus]; N-linked butylamine-agarose column chromatography and DEAE-Sephacel column chromatography [Mesocricetus auratus]; Ni-NTA agarose column chromatography, Poros Q column chromatography, and Sephadex G-75 gel filtration [[Bacillus] caldolyticus]
Names used: BcDHOase [[Bacillus] caldolyticus]; DHOase [Mesocricetus auratus, [Bacillus] caldolyticus]; hDHOase [Cricetinae]; pyrC [[Bacillus] caldolyticus]

Li, Y.; Raushel, F.M. Inhibitors designed for the active site of dihydroorotase (2005), Bioorg. Chem., 33, 470-483.
Organisms: Escherichia coli
Substrates and products: L-dihydroorotate + H2O <=> N-carbamoyl-L-aspartate; thio-dihydroorotate + H2O <=> ?
Inhibitors (-): (S)-1,2,3,6-tetrahydro-6-oxopyridine-2-carboxylic acid (competitive inhibitor versus dihydroorotate and thio-dihydroorotate); 4(R)-hydroxy-6-oxo-piperidine-2(S)-carboxylic acid (competitive inhibitor versus dihydroorotate and thio-dihydroorotate); 4(S)-hydroxy-6-oxo-piperidine-2(S)-carboxylic acid (competitive inhibitor versus dihydroorotate and thio-dihydroorotate); 4,6-dioxo-piperidine-2-(S)-carboxylic acid (most active competitive inhibitor versus dihydroorotate and thio-dihydroorotate)
Ki: 0.076 mM for 4,6-dioxo-piperidine-2-(S)-carboxylic acid (with dihydroorotate as substrate, pH. 7.0); 0.096 mM for 4,6-dioxo-piperidine-2-(S)-carboxylic acid (with thio-dihydroorotate as substrate, pH. 7.0); 0.12 mM for 4,6-dioxo-piperidine-2-(S)-carboxylic acid (with thio-dihydroorotate as substrate, pH. 8.0); 0.21 mM for 4,6-dioxo-piperidine-2-(S)-carboxylic acid (with dihydroorotate as substrate, pH. 8.0); 0.32 mM for 4,6-dioxo-piperidine-2-(S)-carboxylic acid (with thio-dihydroorotate as substrate, pH. 9.0); 0.44 mM for 4,6-dioxo-piperidine-2-(S)-carboxylic acid (with dihydroorotate as substrate, pH. 9.0); 1.6 mM for 4(R)-hydroxy-6-oxo-piperidine-2(S)-carboxylic acid (with thio-dihydroorotate as substrate, pH. 8.0); 2.3 mM for (S)-1,2,3,6-tetrahydro-6-oxopyridine-2-carboxylic acid (with thio-dihydroorotate as substrate, pH. 8.0); 3 mM for 4(S)-hydroxy-6-oxo-piperidine-2(S)-carboxylic acid (with thio-dihydroorotate as substrate, pH. 8.0)
Variants: C221S/C263S/C265S/C268S (this quadruple mutant is relatively stable to oxidation and has kinetic parameters consistent with reported values for wild type DHO)
Names used: DHO

Lee, M.; Chan, C.W.; Mitchell Guss, J.; Christopherson, R.I.; Maher, M.J. Dihydroorotase from Escherichia coli: loop movement and cooperativity between subunits (2005), J. Mol. Biol., 348, 523-533.
Organisms: Arabidopsis thaliana, Escherichia coli, Helicobacter pylori, Homo sapiens, Mesocricetus auratus, Plasmodium falciparum, Saccharomyces cerevisiae
Protein: PYR4 (O04904) [Arabidopsis thaliana]; pyrC (P05020) [Escherichia coli]; pyrC (P56465) [Helicobacter pylori]; CAD (P27708) [Homo sapiens]; CAD (P08955) [Mesocricetus auratus]; PF3D7_1472900 (Q8IKA9) [Plasmodium falciparum]; URA4 (P20051) [Saccharomyces cerevisiae]
Substrates and products: N-carbamoyl-L-aspartate <=> L-dihydroorotate + H2O [Escherichia coli]
Metals and ions: Zn2+ (active sites contain Zn atoms coordinated by His and Asp residues) [Escherichia coli]
Subunits: homodimer (crystallization data, asymmetry between active sites, with N-carbamyl-L-aspartate bound to one site and dihydroorotate bound to the other) [Escherichia coli]
Crystal structure: in the presence of enantiomerically pure L-dihydroorotate, refined at 1.9 Angstrom resolution [Escherichia coli]
Names used: DHOase [Saccharomyces cerevisiae, Homo sapiens, Mesocricetus auratus, Arabidopsis thaliana, Escherichia coli, Plasmodium falciparum, Helicobacter pylori]

Martin P.D; Purcarea, C.; Zhang, P.; Vaishnav, A.; Sadecki, S.; Guy-Evans, H.I.; Evans, D.R.; Edwards, B.F. The crystal structure of a novel, latent dihydroorotase from Aquifex aeolicus at 1.7A resolution (2005), J. Mol. Biol., 348, 535-547.
Organisms: Aquifex aeolicus
Protein: pyrC (O66990)
Crystal structure: hanging drop method, monoclinic structure has a novel cysteine ligand to the zinc that blocks the active site and functions as a cysteine switch, active site residues are located in disordered loops, which may function as a disorder-to-order entropy switch
Cloning: with a fusion peptide containing six histidine residues at the amino terminus
Names used: DHO

Robles Lopez, S.M.; Hortua Triana, M.A.; Zimmermann, B.H. Cloning and preliminary characterization of the dihydroorotase from Toxoplasma gondii (2006), Mol. Biochem. Parasitol., 148, 93-98.
Organisms: Arabidopsis thaliana, Escherichia coli, Homo sapiens, Mesocricetus auratus, Mycobacterium leprae, Saccharomyces cerevisiae, Plasmodium berghei, Toxoplasma gondii, Trypanosoma cruzi, Ustilago maydis
Protein: PYR4 (O04904) [Arabidopsis thaliana]; pyrC (P05020) [Escherichia coli]; CAD (P27708) [Homo sapiens]; CAD (P08955) [Mesocricetus auratus]; PBANKA_1336100 (A0A509AX79) [Plasmodium berghei]; Q8MXA5 (Q8MXA5: strain RH lambda Zap II cDNA library, strain PC117 and 5TN; Q8MXA5: strains RH, PC117, and 5TN) [Toxoplasma gondii]; DHOase (O76138) [Trypanosoma cruzi]; PYR3 (P31301) [Ustilago maydis]
Substrates and products: dihydroorotate + H2O <=> N-carbamoyl-L-aspartate [Toxoplasma gondii]; L-dihydroorotate + H2O <=> N-carbamoyl-L-aspartate [Toxoplasma gondii]; N-carbamoyl-L-aspartate <=> L-dihydroorotate + H2O [Toxoplasma gondii]
Metals and ions: Zn2+ [Toxoplasma gondii]; Zn2+ (contains 3.33 mol zinc per mol protein) [Toxoplasma gondii]
KM: 0.063 mM for dihydroorotate (purified recombinant enzyme, at 37°C) [Toxoplasma gondii]; 0.0643 mM for L-dihydroorotate (purified recombinant protein) [Toxoplasma gondii]; 0.323 mM for N-carbamoyl-L-aspartate (purified recombinant protein) [Toxoplasma gondii]; 0.323 mM for N-(aminocarbonyl)-L-aspartic acid (purified recombinant enzyme, at 37°C) [Toxoplasma gondii]
Specific activity: 18.3 µmol/min/mg (in the biosynthetic direction) [Toxoplasma gondii]; 18.33 µmol/min/mg (purified recombinant enzyme) [Toxoplasma gondii]; 18.4 µmol/min/mg (in the degradative direction) [Toxoplasma gondii]
Source tissue: tachyzoite [Toxoplasma gondii]; tachyzoite (maintained by serial passage in the peritoneal cavity of CFW mice) [Toxoplasma gondii]
Subunits: monomer (1 * 44200, SDS-PAGE) [Toxoplasma gondii]; monomer (1 * 45600, gel filtration and laser light scattering) [Toxoplasma gondii]
Molecular weight: 44200 Da (estimated from sequence of cDNA) [Toxoplasma gondii]; 45600 Da (gel filtration, laser light scattering) [Toxoplasma gondii]; 45600 Da (gel filtration and laser light scattering) [Toxoplasma gondii]
pH range: 5-9 (in the biosynthetic direction) [Toxoplasma gondii]; 5-7.8 (in the degradative direction) [Toxoplasma gondii]
pI: 5.72 (isoelectric focusing) [Toxoplasma gondii]
Storage: -70°C, HEPES buffer, pH 7.4, 0.5% glycerol [Toxoplasma gondii]
Cloning: expressed in Escherichia coli strain X7014 [Toxoplasma gondii]; expression in Escherichia coli mutant strain SØ1263 and strain X7014 [Toxoplasma gondii]
Purification: DEAE-Sephacel column chromatography [Toxoplasma gondii]; recombinant protein purified to homogeneity [Toxoplasma gondii]
Names used: DHOase [Saccharomyces cerevisiae, Mycobacterium leprae, Homo sapiens, Mesocricetus auratus, Toxoplasma gondii, Plasmodium berghei, Ustilago maydis, Arabidopsis thaliana, Escherichia coli, Trypanosoma cruzi]